Curated model of A. baumannii ATCC 19606 (BioModels MODEL2406250008): Porphyrin and chlorophyll metabolism; rn00970 Aminoacyl-tRNA biosynthesis; rn01100 Metabolic pathways; rn01110 Biosynthesis of secondary metabolites
Organism: Acinetobacter baumannii ATCC 19606 = CIP 70.34 = JCM 6841
1 reaction and 1 gene.

- tRNA(Glu) + L-Glutamate + ATP → L-Glutamyl-tRNA(Glu) + Diphosphate + AMP in the cytoplasm. L-glutamate:tRNA(Glu) ligase (AMP-forming) (EC 6.1.1.17, 6.1.1.24), encoded by PROKKA_01437.